nucleoside-diphosphate kinase
Rhea reaction RHEA:27682

Enzyme classification: EC 2.7.4.6, nucleoside-diphosphate kinase
Equation: dTDP + ATP = dTTP + ADP
Left side:
- dTDP [dTDP(3−)]: CHEBI:58369; formula C10H13N2O11P2, charge -3; SMILES Cc1cn([C@H]2C[C@H](O)[C@@H](COP(=O)([O-])OP(=O)([O-])[O-])O2)c(=O)[nH]c1=O
- ATP [ATP(4−)]: CHEBI:30616; formula C10H12N5O13P3, charge -4; SMILES Nc1ncnc2c1ncn2[C@@H]1O[C@H](COP(=O)([O-])OP(=O)([O-])OP(=O)([O-])[O-])[C@@H](O)[C@H]1O
Right side:
- dTTP [dTTP(4−)]: CHEBI:37568; formula C10H13N2O14P3, charge -4; SMILES Cc1cn([C@H]2C[C@H](O)[C@@H](COP(=O)([O-])OP(=O)([O-])OP(=O)([O-])[O-])O2)c(=O)[nH]c1=O
- ADP [ADP(3−)]: CHEBI:456216; formula C10H12N5O10P2, charge -3; SMILES Nc1ncnc2c1ncn2[C@@H]1O[C@H](COP(=O)([O-])OP(=O)([O-])[O-])[C@@H](O)[C@H]1O
Reaction SMILES (left to right): CC1=CN([C@H]2C[C@H](O)[C@@H](COP(=O)([O-])OP(=O)([O-])[O-])O2)C(=O)NC1=O.NC1=NC=NC2=C1N=CN2[C@@H]1O[C@H](COP(=O)([O-])OP(=O)([O-])OP(=O)([O-])[O-])[C@@H](O)[C@H]1O>>CC1=CN([C@H]2C[C@H](O)[C@@H](COP(=O)([O-])OP(=O)([O-])OP(=O)([O-])[O-])O2)C(=O)NC1=O.NC1=NC=NC2=C1N=CN2[C@@H]1O[C@H](COP(=O)([O-])OP(=O)([O-])[O-])[C@@H](O)[C@H]1O
Status: approved, chemically balanced.
Cross-references: EcoCyc DTDPKIN-RXN; MetaCyc DTDPKIN-RXN; KEGG R02093
Specific form of: a 2'-deoxyribonucleoside 5'-diphosphate + ATP = a 2'-deoxyribonucleoside 5'-triphosphate + ADP (RHEA:44640)

Enzymes curated in Swiss-Prot (42 proteins, 24 organisms):
- Bos taurus (Bovine): NME1, Nucleoside diphosphate kinase A (P52175; physiological direction left-to-right; experimental; PMID:9760230); AK4, Adenylate kinase 4, mitochondrial (Q0VCP1; by similarity); NME2, Nucleoside diphosphate kinase B (Q3T0Q4; physiological direction left-to-right; by similarity)
- Columba livia (Rock dove): NME4, Nucleoside diphosphate kinase D, mitochondrial (P87355; physiological direction left-to-right; experimental; PMID:9305928)
- Homo sapiens (Human): NME4, Nucleoside diphosphate kinase D, mitochondrial (O00746; physiological direction left-to-right; experimental; PMID:10799505, PMID:16313181, PMID:18635542, PMID:23150663); NME1, Nucleoside diphosphate kinase A (P15531; physiological direction left-to-right; experimental; PMID:14960567, PMID:16313181); NME2, Nucleoside diphosphate kinase B (P22392; physiological direction left-to-right; experimental; PMID:11121025, PMID:16313181, PMID:25679041); AK4, Adenylate kinase 4, mitochondrial (P27144; experimental; PMID:23416111); NME3, Nucleoside diphosphate kinase C (Q13232; physiological direction left-to-right; experimental; PMID:11277919); AK9, Adenylate kinase 9 (Q5TCS8; experimental; PMID:23416111)
- Mus musculus (Mouse): Ak9, Adenylate kinase 9 (G3UYQ4; by similarity); Nme1, Nucleoside diphosphate kinase A (P15532; physiological direction left-to-right; experimental; PMID:37672589); Nme2, Nucleoside diphosphate kinase B (Q01768; physiological direction left-to-right; by similarity); Ak4, Adenylate kinase 4, mitochondrial (Q9WUR9; by similarity); Nme4, Nucleoside diphosphate kinase D, mitochondrial (Q9WV84; physiological direction left-to-right; by similarity); Nme3, Nucleoside diphosphate kinase C (Q9WV85; physiological direction left-to-right; experimental; PMID:22438820)
- Penaeus vannamei (Whiteleg shrimp) (Litopenaeus vannamei): Arginine kinase Lit v 2.0101 (Q004B5; experimental; PMID:27072556)
- Canis lupus familiaris (Dog) (Canis familiaris): NME2, Nucleoside diphosphate kinase B (Q50KA8; physiological direction left-to-right; by similarity); NME1, Nucleoside diphosphate kinase A (Q50KA9; physiological direction left-to-right; by similarity)
- Danio rerio (Zebrafish) (Brachydanio rerio): nme3, Nucleoside diphosphate kinase C (Q9PTF3; physiological direction left-to-right; by similarity)
- Macruronus magellanicus (Patagonian grenadier) (Macruronus novaezelandiae magellanicus): nme2, Nucleoside diphosphate kinase B (P85292; physiological direction left-to-right; by similarity)
- Macruronus novaezelandiae (Blue grenadier) (Macruronus novaezelandiae novaezelandiae): nme2, Nucleoside diphosphate kinase B (P85291; physiological direction left-to-right; by similarity)
- Merluccius australis australis (Austral hake): nme2, Nucleoside diphosphate kinase B (P85288; physiological direction left-to-right; by similarity)
- Merluccius bilinearis (Silver hake): nme2, Nucleoside diphosphate kinase B (P85290; physiological direction left-to-right; by similarity)
- Merluccius capensis (Shallow-water Cape hake) (Gadus merluccius): nme2, Nucleoside diphosphate kinase B (P85281; physiological direction left-to-right; by similarity)
- Merluccius gayi (South Pacific hake) (Merluccius gayi peruanus): nme2, Nucleoside diphosphate kinase B (P85286; physiological direction left-to-right; by similarity)
- Merluccius hubbsi (Argentine hake) (Merluccius gayi hubbsi): nme2, Nucleoside diphosphate kinase B (P85285; physiological direction left-to-right; by similarity)
- Merluccius merluccius (European hake): nme2, Nucleoside diphosphate kinase B (P85280; physiological direction left-to-right; by similarity)
- Merluccius paradoxus (Deep-water Cape hake) (Merluccius capensis paradoxus): nme2, Nucleoside diphosphate kinase B (P85284; physiological direction left-to-right; by similarity)
- Merluccius polli (Benguela hake) (Merluccius cadenati): nme2, Nucleoside diphosphate kinase B (P85283; physiological direction left-to-right; by similarity)
- Merluccius polylepis (Southern hake) (Merluccius australis polylepis): nme2, Nucleoside diphosphate kinase B (P85287; physiological direction left-to-right; by similarity)
- Merluccius productus (North Pacific hake) (Merlangus productus): nme2, Nucleoside diphosphate kinase B (P85289; physiological direction left-to-right; by similarity)
- Merluccius senegalensis (Senegalese hake) (Merluccius merluccius senegalensis): nme2, Nucleoside diphosphate kinase B (P85282; physiological direction left-to-right; by similarity)
- Pongo abelii (Sumatran orangutan) (Pongo pygmaeus abelii): AK4, Adenylate kinase 4, mitochondrial (Q5R421; by similarity); NME1, Nucleoside diphosphate kinase A (Q5RC56; physiological direction left-to-right; by similarity); NME2, Nucleoside diphosphate kinase B (Q5RFH3; physiological direction left-to-right; by similarity)
- Rattus norvegicus (Rat): Nme2, Nucleoside diphosphate kinase B (P19804; physiological direction left-to-right; by similarity); Nme1, Nucleoside diphosphate kinase A (Q05982; physiological direction left-to-right; by similarity); Ak4, Adenylate kinase 4, mitochondrial (Q9WUS0; by similarity)
- Sus scrofa (Pig): NME2, Nucleoside diphosphate kinase B (Q2EN76; physiological direction left-to-right; by similarity)
- Xenopus laevis (African clawed frog): nme3.S, Nucleoside diphosphate kinase C-A (A2VD68; physiological direction left-to-right; by similarity); nme3.L, Nucleoside diphosphate kinase C-B (Q66KP0; physiological direction left-to-right; by similarity)

Literature: PMID:11277919, PMID:1659321, PMID:27072556, PMID:23416111
